Reaction class: N4x-N4y:*-C1b:C8y+C8y-C8y+C8y
KEGG reaction class RC00829 (atom-type changes at the reaction centre, the different atoms and the matched atoms)

Substrate-product pairs:
* tRNA uridine / 3-[(3S)-3-Amino-3-carboxypropyl]-uridine in tRNA
* 12alpha,13alpha-Dihydroxyfumitremorgin C / Fumitremorgin B

Reactions:
* S-Adenosyl-L-methionine + tRNA uridine <=> 5'-Methylthioadenosine + 3-[(3S)-3-Amino-3-carboxypropyl]-uridine in tRNA (R03019)
* Dimethylallyl diphosphate + 12alpha,13alpha-Dihydroxyfumitremorgin C <=> Diphosphate + Fumitremorgin B (R10457)

Pathways:
* Staurosporine biosynthesis (rn00404)
* Metabolic pathways (rn01100)
* Biosynthesis of secondary metabolites (rn01110)

Orthologs:
* 12alpha,13alpha-dihydroxyfumitremorgin C prenyltransferase [EC:2.5.1.110] (K14134)
